Avermectin B2b aglycone (cpd08752) in ModelSEED biochemistry

formula C33H48O9, charge 0, mass 588.0; SMILES CC1=C[C@H]2C(=O)O[C@H]3C[C@@H](C/C=C(\C)[C@@H](O)[C@@H](C)/C=C/C=C4\CO[C@H]([C@@H]1O)[C@@]42O)O[C@]1(C3)C[C@H](O)[C@H](C)[C@@H](C(C)C)O1; InChIKey CZMBJLNTFCNLGQ-QJEXIZKGSA-N

KEGG C11955

Formed in:
- NADPH + H+ + 5-Oxoavermectin ''2b'' aglycone <=> NADP + Avermectin B2b aglycone (rxn04335)
Consumed in:
- S-Adenosyl-L-methionine + Avermectin B2b aglycone <=> S-Adenosyl-homocysteine + H+ + Avermectin A2b aglycone (rxn04339, EC 2.1.1.-)
- dTDP-L-oleandrose + Avermectin B2b aglycone <=> H+ + dTDP + Avermectin B2b monosaccharide (rxn04353, EC 2.4.1.-)